Pathway: L-isoleucine biosynthesis
Organism: Vesicomyosocius okutanii subsp. Calyptogena okutanii (strain HA)

Class: Amino-acid biosynthesis

Sub-pathway: L-isoleucine from 2-oxobutanoate
Step 2 of 4: Ketol-acid reductoisomerase (NADP(+)), gene ilvC (COSY_0413), UniProt A5CWZ1, EC 1.1.1.86
  (2R)-2,3-dihydroxy-3-methylbutanoate + NADP(+) = (2S)-2-acetolactate + NADPH + H(+) [RHEA:22068]
  (2R,3R)-2,3-dihydroxy-3-methylpentanoate + NADP(+) = (S)-2-ethyl-2-hydroxy-3-oxobutanoate + NADPH + H(+) [RHEA:13493]
  Cofactors: Mg(2+)
  Evidence for the pathway: by sequence model
Step 3 of 4: Dihydroxy-acid dehydratase, gene ilvD (COSY_0485), UniProt A5CWQ3, EC 4.2.1.9
  (2R)-2,3-dihydroxy-3-methylbutanoate => 3-methyl-2-oxobutanoate + H2O [RHEA:24809]
  (2R,3R)-2,3-dihydroxy-3-methylpentanoate => (S)-3-methyl-2-oxopentanoate + H2O [RHEA:27694]
  Cofactors: [2Fe-2S] cluster, Mg(2+)
  Function: Functions in the biosynthesis of branched-chain amino acids. Catalyzes the dehydration of (2R,3R)-2,3-dihydroxy-3-methylpentanoate (2,3-dihydroxy-3-methylvalerate) into 2-oxo-3-methylpentanoate (2-oxo-3-methylvalerate) and of (2R)-2,3-dihydroxy-3-methylbutanoate (2,3-dihydroxyisovalerate) into 2-oxo-3-methylbutanoate (2-oxoisovalerate), the penultimate precursor to L-isoleucine and L-valine, respectively.
  Evidence for the pathway: by sequence model
